Organism: Bos taurus
Type: enzyme
General function: Energy production and conversion

Associated metabolites
NADH

Protein: Isocitrate dehydrogenase 1 (gene IDH1, UniProt Q0QEQ4, BMDBP01099)